MIR152 (microRNA 152)
Signalling relations curated in SPIKE. Organism: Homo sapiens.

Downstream: MIR152 inhibits (-) DNMT1. Luciferase activity assay [Braconi 2010, PMID 20146264]